immunoglobulin superfamily, member 11
KEGG ortholog K06791
Symbol: IGSF11

[Pathways]
Cell adhesion molecules (map04514)

[Functional classification]
KEGG Orthology (KO) > Brite Hierarchies > Protein families: signaling and cellular processes > Cell adhesion molecules
Cell adhesion molecules > Immunoglobulin superfamily > CTX family

[Genes in model organisms]
Homo sapiens (human): IGSF11
Mus musculus (house mouse): Igsf11
Rattus norvegicus (rat): Igsf11
Danio rerio (zebrafish): igsf11

[References]
Watanabe T et al. Identification of immunoglobulin superfamily 11 (IGSF11) as a novel target for cancer immunotherapy of gastrointestinal and hepatocellular carcinomas. Cancer Sci 96:498-506 (2005) doi:10.1111/j.1349-7006.2005.00073.x
